A compound

## Properties
  Formula: C22H34O2
  Exact mass: 330.2559
  Mol weight: 330.50

## Classification
  Lipids > FA  Fatty acyls > FA07 Fatty esters > FA0710 Short fatty esters

This compound is (5Z,8Z,11Z,14Z,17Z)-Eicosapentaenoic acid ethyl ester.
KEGG compound C16184
Also called: EPA ethyl ester; Ethyl (5Z,8Z,11Z,14Z,17Z)-eicosapentaenoate; Ethyl (5Z,8Z,11Z,14Z,17Z)-icosapentaenoate; Ethyl (5Z,8Z,11Z,14Z,17Z)-icosa-5,8,11,14,17-pentaenoate

## Comment
  Same as: D01892

## Cross-references
  CAS: 86227-47-6
  PubChem: 47205492
  LIPIDMAPS: LMFA07010877
  NIKKAJI: J391.913G
